Organism: Rhizobium meliloti (strain 1021) (Ensifer meliloti) (Sinorhizobium meliloti)

Member: UTP--glucose-1-phosphate uridylyltransferase, gene exoN (RB1085), UniProt P33696, EC 2.7.7.9
  alpha-D-glucose 1-phosphate + UTP + H(+) = UDP-alpha-D-glucose + diphosphate [RHEA:19889]

Pathway: nucleotide-sugar metabolism (carbohydrate metabolism) in Rhizobium meliloti (strain 1021) (Ensifer meliloti) (Sinorhizobium meliloti).
